Curated chemical-gene interactions, Comparative Toxicogenomics Database
Organism: Dreissena polymorpha

Interactions in context:
- the compound inhibits the reaction [Cadmium Chloride results in increased expression of COX1 mRNA] (PMID 16799862)

Compound: zinc chloride (MeSH C016837)
